Pathway figure: Illustration of NK cell activation and CAR-enhanced functionalities
Paper: Does a natural killer need a CAR?. Kangbo Wang, et al. Front Immunol. 2025;16(NA). PMC12241042, F1
Automatic matches of the figure's words to Homo sapiens gene names (unchecked): CD48, ZAP70, SYK, GRB2, VAV1, SOST

Caption: Illustration of NK cell activation and CAR-enhanced functionalities. Common activation pathways of NK cell receptors: ①DAP12 recruits Syk/ZAP70 through ITAM motifs carried in the cytoplasmic tail, which activates the downstream pathway and activates NK cells; ②NKG2D normally binds to DAP10 to form a hexamer, which recruits the Grb2-Vav1-SOS1 complex and indirectly activates PI(3)K through the YINM motif carried in the cytoplasmic tail of DAP10, triggering a downstream cascade of reactions to activate NK cells; ③Upon binding of 2B4 to its ligand CD48, tyrosine motifs in the cytoplasmic tail interact with SAP or EAT2 to transmit activating signals, and with SHIP-1, SHP1, SHP2, or EAT2 to transmit inhibitory signals; ④CD16 binds to the Fc segment of the antibody and mediates ADCC action to activate NK cells. CAR functions on NK cells: CAR modulate the receptor balance by altering activating/inhibitory signaling equilibrium, enhance intracellular signal transduction efficiency, and confer antigen-specific recognition. Furthermore, combinatorial strategies incorporating chemokines and IL-15 synergistically improve tumor infiltration and prolong NK cell persistence
